ACMSD (aminocarboxymuconate semialdehyde decarboxylase)
Signalling relations curated in SPIKE. Organism: Homo sapiens.

- Interacts with: MAGEA11 (IP) [PMID 16189514]